YxeR - Streptococcaceae
Streptococcaceae, RegPrecise 3

Biological process: Antibiotic resistance
Regulator family: TetR
Regulator type: Transcription factor
Regulation mode: repressor
Genomes: Lactococcus lactis subsp. cremoris SK11 (3 genes); Lactococcus lactis subsp. lactis Il1403 (3 genes)
Most common sites: TAAATGACATAGTGTCATAAA, TAAATGACACAGTGTCATAAA

Regulated gene orthologs, most conserved first:
- yxeR (Predicted antibiotic resistance transcriptional reguator, TetR family): 2 of 2 genomes (LACR_0688, L53789)
- yxeA (Predicted antimicrobial peptide transporter, permease protein): 2 of 2 genomes (LACR_0687, L52704)
- yxeB (Predicted antimicrobial peptide transporter, ATP-binding protein): 2 of 2 genomes (LACR_0686, L52030)
